Automatic matches of the figure's words to Homo sapiens gene names (unchecked): BAX, BCL2, IL11, PIK3CA, PIK3CB, PIK3CD, PIK3CG, PIK3R3, PIK3R4, PIK3R5, PIK3R6, PIK3R1, PIK3R2, AKT1, AKT2, AKT3, GABPA, NFE2L2, HMOX1

Caption: Schematic diagram of the possible mechanism underlying the neuroprotective effects of Sen on PC12 cells.
Paper: Senegenin Inhibits Aβ1-42-Induced PC12 Cells Apoptosis and Oxidative Stress via Activation of the PI3K/Akt Signaling Pathway. Xing Ren, et al. Neuropsychiatr Dis Treat. 2022;18:513-524. PMC8904946, F9
Pathway figure: Senegenin Inhibits AB1-42-Induced PC12 Cells Apoptosis and Oxidative Stress via Activation of the PI3K/Akt Signaling Pathway
